MNXR113692: L-leucyl-tRNALeu:L-leucyl-tRNALeu leucyltransferase (cyclizing)

Reaction: cyclo(L-leucyl-L-leucyl) (MNXM104156) + 2 a tRNALeu (MNXM90880) = 2 L-Leucyl-tRNA (MNXM739504)
Not balanced or not checked.
Compounds:
- cyclo(L-leucyl-L-leucyl) (MNXM104156; chebi:67269), C12H22N2O2, charge 0, SMILES CC(C)C[C@@H]1NC(=O)[C@H](CC(C)C)NC1=O
- a tRNALeu (MNXM90880; metacycM:LEU-tRNAs), C28H34N11O21P3*, charge -3, SMILES [*]OP(=O)([O-])OC[C@H]1O[C@@H](N2C=CC(N)=NC2=O)[C@H](O)[C@@H]1OP(=O)([O-])OC[C@H]1O[C@@H](N2C=CC(N)=NC2=O)[C@H](O)[C@@H]1OP(=O)([O-])OC[C@H]1O[C@@H](N2C=NC3=C(N)N=CN=C32)[C@H](O)[C@@H]1O
- L-Leucyl-tRNA (MNXM739504; keggC:C02047), C26H40N6O17P2*2, charge 0, SMILES [*][C@@H]1O[C@H](CO)[C@@H](OP(=O)(O)OC[C@H]2O[C@@H]([*])[C@H](O)[C@@H]2OP(=O)(O)OC[C@H]2O[C@@H](N3C=NC4=C3N=CN=C4N)[C@H](OC(=O)[C@@H](N)CC(C)C)[C@@H]2O)[C@H]1O
EC numbers: 2.3.2.22 (cyclo(L-leucyl-L-leucyl) synthase)

The same reaction in each source database:
- KEGG R10336 (L-leucyl-tRNALeu:L-leucyl-tRNALeu leucyltransferase (cyclizing)): 2 L-Leucyl-tRNA <=> 2 tRNA(Leu) + Cyclo(L-leucyl-L-leucyl)
